Reaction: H2O + B-C junction peptide <-> Unknown (SABIO-RK)

Saccharomyces cerevisiae: yapsin 1 (EC 3.4.23.41), YPS1 (P32329). Source: Specificity and kinetic studies on the cleavage of various prohormone mono- and paired-basic residue sites by yeast aspartic protease 3 (PMID 8626758).
  H2O + B-C junction peptide => Unknown; rate law Michaelis-Menten; recombinant; pH 4, 37 °C; kcat/Km(B-C junction peptide) 2.4e+04 M^-1 s^-1, concentration(B-C junction peptide) 2.7e-05 to 0.000658 M, Vmax 3.582e-12 ± 4.4e-13 mol/s, Km(B-C junction peptide) 0.0002289 ± 3.19e-05 M, kcat 5.4 s^-1